MIBiG BGC0000537: nisin U

Organism: Streptococcus uberis (NCBI taxon 1349)
Biosynthetic class: ribosomal, RiPP (RiPP type Lanthipeptide)
Locus: DQ146939.1
Annotation: completeness unknown, quality questionable.

Compounds
- nisin U

Genes, in cluster order
- nsuP (ABA00872.1; 461 aa, + strand): NsuP. predicted role: biosynthetic, additional; domains Peptidase_S8
- nsuR (ABA00873.1; 232 aa, + strand): NsuR. predicted role: regulatory
- nsuK (ABA00874.1; 448 aa, + strand): NsuK. predicted role: regulatory
- nsuF (ABA00875.1; 230 aa, + strand): NsuF. predicted role: transport
- nsuE (ABA00876.1; 253 aa, + strand): NsuE
- nsuG (ABA00877.1; 230 aa, + strand): NsuG
- nsuA (ABA00878.1; 55 aa, + strand): NsuA. predicted role: biosynthetic, additional; domains TIGR03731, mature_a
- nsuB (ABA00879.1; 991 aa, + strand): NsuB. predicted role: biosynthetic; domains Lant_dehydr_N, Lanthipeptide_LanB_RRE, Lant_dehydr_C
- nsuT (ABA00880.1; 598 aa, + strand): NsuT. predicted role: transport
- nsuC (ABA00881.1; 425 aa, + strand): NsuC. predicted role: biosynthetic; domains LANC_like
- nsuI (ABA00882.1; 238 aa, + strand): NsuI

References: PMID 16461661